linear alpha-glucan (cpd29323) in ModelSEED biochemistry

formula C12H22O11, charge 0, mass 342.299

Formed in:
- linear alpha-glucan [outside] <=> linear alpha-glucan [inside] (rxn29480)
- H+ [outside] + linear alpha-glucan [outside] <=> H+ [inside] + linear alpha-glucan [inside] (rxn29653)
- H2O [inside] + ATP [inside] + linear alpha-glucan [outside] => ADP [inside] + Phosphate [inside] + H+ [inside] + linear alpha-glucan [inside] (rxn29774)
- H+ [inside] + linear alpha-glucan [outside] <=> H+ [outside] + linear alpha-glucan [inside] (rxn29846)